Curated chemical-gene interactions, Comparative Toxicogenomics Database
Organism: Homo sapiens

Interactions in context:
- bisindolylmaleimide I inhibits the reaction [the compound promotes the reaction [Calcium results in increased phosphorylation of CASR protein]] (PMID 17376781)
- the compound promotes the reaction [Calcium results in increased phosphorylation of CASR protein] (PMID 17376781)
- the compound promotes the reaction [Calcium results in increased expression of IVL mRNA] (PMID 10469331)
- the compound promotes the reaction [Calcium results in increased expression of TGM1 mRNA] (PMID 10469331)

Compound: NPS R-467 (MeSH C111654)
